UDP-α-D-glucose biosynthesis

Source: MetaCyc pathway diagram

Identifier: PWY-7343

Processes:
1. D-glucopyranose 6-phosphate <=> α-D-glucopyranose 1-phosphate
   catalysed by: PGM 1 [cytoplasm]; PgcA; PGM 2 (needs or is activated by Mg2+); phosphoglucomutase-1; phosphoglucomutase (needs or is activated by his, α-glucose 1,6-bisphosphate, Mg2+, cys, 1H-imidazole) (inhibited by vanadate); AlgC; phosphoglucomutase-2 (inhibited by Li+); PgmA (needs or is activated by α-glucose 1,6-bisphosphate, Mg2+); PGM 2; Pgm (needs or is activated by cys, Mg2+, α-glucose 1,6-bisphosphate) (inhibited by acetyl-CoA, Al3+, p-chloromercuribenzoate, dTDP, Be2+, α-D-glucopyranose 1-phosphate, α-glucose 1,6-bisphosphate, Mn2+, Cu+, coenzyme A, Fe2+, GTP); StpPGM; PgmA; phosphoglucomutase; PgmA (inhibited by β-D-fructose 2,6-bisphosphate)
2. α-D-glucopyranose 1-phosphate + H+ + UTP <=> UDP-α-D-glucose + diphosphate
   catalysed by: GtaB; UDP-glucose pyrophosphorylase / UDP-galactose pyrophosphorylase; UDP-glucose pyrophosphorylase 2; GalU; UDP-sugar pyrophosphorylase; UDP-L-arabinose pyrophosphorylase [multifunctional] (needs or is activated by Mn2+, Mg2+) (inhibited by diphosphate); UDP-galactose/glucose pyrophosphorylase; UDP-glucose pyrophosphorylase; Ugp; AT2G35020.1; UDP-glucose pyrophosphorylase (needs or is activated by Mg2+) (inhibited by CDTA); AglF
